Organism: Homo sapiens

Regulation collected from pathway and interaction resources:
RLN3 (Relaxin-3) acts on [this gene product] [Ramilowski2015; PMID 12506116, 14522968, 15649866]

Intercellular roles and location: receptor

Target: RXFP1
Identifier: B4DGP2